Organism: Rattus norvegicus (Rat)

Sub-pathway: FAD from FMN
Step 1 of 1: Bifunctional FAD diphosphatase/FAD synthase, gene Flad1, UniProt D4A4P4, EC 3.6.1.18, 3.6.1.22, 2.7.7.2
  FAD + H2O => FMN + AMP + 2 H(+) [RHEA:13889]
  NADH + H2O => reduced beta-nicotinamide D-ribonucleotide + AMP + 2 H(+) [RHEA:48868]
  FMN + ATP + H(+) => FAD + diphosphate [RHEA:17237] PMID:9211336
  Cofactors: Mg(2+), Co(2+), K(+)
  Location: Mitochondrion matrix. Cytoplasm, cytosol. Nucleus
  Evidence for the pathway: by similarity

Pathway: FAD biosynthesis (cofactor biosynthesis) in Rattus norvegicus (Rat).
